MNXR206320: reaction in the MetaNetX namespace

Reaction: 1-Pentadecanoylglycerophosphoethanolamine (C15:0 Pe) (MNXM1560717) + H2O (WATER) = phosphatidate(2-) (MNXM1564049) + Pentadecanoyl-EA (MNXM73153)
Not balanced or not checked.

The same reaction in each source database:
- VMH PENDECAETH: Water + 1-Pentadecanoylglycerophosphoethanolamine (C15:0 Pe) => phosphatidate(2-) + Pentadecanoyl Thanolamide (C15:0)
